Protein: Nos1 (nitric oxide synthase 1)
Species: Rattus norvegicus
Database: PhosphoSitePlus regulatory sites
Protein type: Amino Acid Metabolism - arginine and proline; EC 1.14.13.39; Oxidoreductase
UniProt: P29476

Modified sites with a known effect (18):
- K24 acetylation: SVRLFKRkVGGLGFL | domain PDZ | function: activity, induced | PMID 18415985
- K33 acetylation: GGLGFLVkERVSKPP | domain PDZ | function: activity, induced | PMID 18415985
- K38 acetylation: LVKERVSkPPVIISD | domain PDZ | function: activity, induced | PMID 18415985
- K131 acetylation: QPLGPPTkAVDLSHQ | function: activity, induced | PMID 18415985
- K229 acetylation: GPAKAEMkDTGIQVD | function: activity, induced | PMID 18415985
- K245 acetylation: DLDGKSHkAPPLGGD | function: activity, induced | PMID 18415985
- S293 phosphorylation: QSPTKNGsPSRCPRF | function: protein conformation | note: may disrupt the formation of nNOS dimers | PMID 27296112
- K739 ubiquitylation: KKLAEAVkFSAKLMG | function: protein degradation | PMID 23109339
- S741 phosphorylation: LAEAVKFsAKLMGQA | function: enzymatic activity, inhibited | PMID 15251453
- K754 acetylation: QAMAKRVkATILYAT | function: activity, induced | PMID 18415985
- S847 phosphorylation: SYKVRFNsVSSYSDS | domain Flavodoxin_1 | function: enzymatic activity, inhibited | PMID 10874031; 16984226
- K856 acetylation: SSYSDSRkSSGDGPD | domain Flavodoxin_1 | function: activity, induced | PMID 18415985
- K989 acetylation: QGLSNVHkKRVSAAR | domain FAD_binding_1 | function: activity, induced | PMID 18415985
- T1296 phosphorylation: DHIYREEtLQAKNKG | domain NAD_binding_1 | function: enzymatic activity, inhibited | PMID 16214135
- K1300 acetylation: REETLQAkNKGVFRE | domain NAD_binding_1 | function: activity, induced | PMID 18415985
- K1321 acetylation: REPDRPKkYVQDVLQ | domain NAD_binding_1 | function: activity, induced | PMID 18415985
- K1371 acetylation: RIMTQQGkLSEEDAG | function: activity, induced | PMID 18415985
- S1412 phosphorylation: TNRLRSEsIAFIEES | function: activity, induced; enzymatic activity, induced | note: decreased production of peroxynitrite, MMP-9 and NLRP3; S1412D mutant displayed faster electron transfer out of the reductase domain and intrincis NO synthesis, but slower steady-state NO synthesis. | PMID 11038355; 33470757
